Organism: not recorded

Subunits:
Aldose 1-epimerase (Solyc02g087800.2, UniProt K4BBT6), 60 copies. Converts alpha-aldose to the beta-anomer.
Aldose 1-epimerase (Solyc02g087800.2, UniProt K4BBT6), 60 copies. Converts alpha-aldose to the beta-anomer.
Aldose 1-epimerase (Solyc02g087800.2, UniProt K4BBT6), 60 copies. Converts alpha-aldose to the beta-anomer.
Aldose 1-epimerase (Solyc02g087800.2, UniProt K4BBT6), 24 copies. Converts alpha-aldose to the beta-anomer.

Reactions catalysed:
Pyruvic acid + Coenzyme A + NAD => Acetyl-CoA + Carbon dioxide + NADH

Enzyme or complex: Pyruvate dehydrogenase complex